Reaction class: C1b-C1b:O1a+*-*+X:R-R
KEGG reaction class RC00698 (atom-type changes at the reaction centre, the different atoms and the matched atoms)

Substrate-product pairs:
* Primary alcohol / 1-Haloalkane

Reactions:
* 1-Haloalkane + H2O <=> Primary alcohol + Halide (R02337)
